Organism: Homo sapiens
Source: CollecTRI2
Regulator class: DNA-binding transcription factor
Content: signed links from curated resources and from text mining of abstracts (ExTRI2); counts in brackets are statements of an increase or a decrease

Activated targets (1):
- G6PD (glucose-6-phosphate dehydrogenase): ExTRI2; PMID 36977688

Repressed targets (2):
- MYC (MYC proto-oncogene, bHLH transcription factor): ExTRI2; PMID 36641081
- CCND1 (cyclin D1): ExTRI2; PMID 36641081

Targets with no sign in the literature, given a positive sign by the database's default rules (4):
- STAT3 (signal transducer and activator of transcription 3): ExTRI2; PMID 36641081
- TP53 (tumor protein p53): ExTRI2; PMID 31521611
- CDKN1A (cyclin dependent kinase inhibitor 1A): ExTRI2; PMID 31521611
- CDKN2A (cyclin dependent kinase inhibitor 2A): HTRI; PMID 19340300

Regulator: ZNF398 (zinc finger protein 398)
